Relations of Homo sapiens MIR4484 in Comparative Toxicogenomics Database, through Pathway Commons

MIR4484 is affected by paraquat [PMID 25314302]; sodium arsenite [PMID 28972549]; sporidesmin A [PMID 28193462].